# 5-epi-valiolone oxidase
KEGG ortholog K20441
Symbol: cetL
EC: 1.1.3.-

## Reactions catalysed
* 5-epi-Valiolone <=> 2-Keto-5-epi-valiolone (R11253)

## Pathways
* Acarbose and validamycin biosynthesis (map00525)
* Biosynthesis of secondary metabolites (map01110)

## Cross-references
* COG: COG2303

## References
* Wu X et al. Biosynthetic gene cluster of cetoniacytone A, an unusual aminocyclitol from the endosymbiotic Bacterium Actinomyces sp. Lu 9419. Chembiochem 10:304-14 (2009) doi:10.1002/cbic.200800527
